EC 2.4.1.358: acylphloroglucinol glucosyltransferase (BRENDA)
Synonyms: UDP-Glc:HDMF glucosyltransferase, UDP-glucose:APG glucosyltransferase, UGT71K3, UGT71K3a, UGT71K3b
KEGG pathways: Biosynthesis of secondary metabolites
MetaCyc pathways: furaneol and mesifurane biosynthesis; phenolic malonylglucosides biosynthesis; superpathway of scopolin and esculin biosynthesis

Song, C.; Zhao, S.; Hong, X.; Liu, J.; Schulenburg, K.; Schwab, W. A UDP-glucosyltransferase functions in both acylphloroglucinol glucoside and anthocyanin biosynthesis in strawberry (Fragaria x ananassa) (2016), Plant J., 85, 730-742 .
Organisms: Fragaria x ananassa
Natural substrates and products: UDP-alpha-D-glucose + 2-methyl-1-(2,4,6-trihydroxyphenyl)propan-1-one -> UDP + 3,5-dihydroxy-4-(2-methylpropanoyl)phenyl beta-D-glucopyranoside + 3,5-dihydroxy-2-(2-methylpropanoyl)phenyl beta-D-glucopyranoside (the enzyme catalyzes the last step of acylphloroglucinol glucoside biosynthesis); UDP-alpha-D-glucose + 3-methyl-1-(2,4,6-trihydroxyphenyl)butan-1-one -> UDP + 3,5-dihydroxy-2-(3-methylbutanoyl)phenyl beta-D-glucopyranoside + 3,5-dihydroxy-4-(3-methylbutanoyl)phenyl beta-D-glucopyranoside (the enzyme catalyzes the last step of acylphloroglucinol glucoside biosynthesis)
Substrates and products: UGT71K3b shows lower activity towards the substrates, except for morin, when compared with the activity of UGT71K3a; UDP-alpha-D-glucose + 1,2,4-benzenetriol -> UDP + ? (poor substrate); UDP-alpha-D-glucose + 1-naphthol -> UDP + naphthalen-1-yl beta-D-glucopyranoside; UDP-alpha-D-glucose + 2-methyl-1-(2,4,6-trihydroxyphenyl)propan-1-one -> UDP + 3,5-dihydroxy-4-(2-methylpropanoyl)phenyl beta-D-glucopyranoside + 3,5-dihydroxy-2-(2-methylpropanoyl)phenyl beta-D-glucopyranoside (phlorisovalerophenone i.e. 3-methyl-1-(2,4,6-trihydroxyphenyl)butan-1-one. The 2-glucoside is the major product. More than 80% of the substrate are converted to the corresponding glucoside); UDP-alpha-D-glucose + 2-naphthol -> UDP + naphthalen-2-yl beta-D-glucopyranoside (both allelic proteins of UGT71K3a/b prefer 2-naphthol and 1-naphthol); UDP-alpha-D-glucose + 3,7-dihydroxyflavone -> UDP + ?; UDP-alpha-D-glucose + 3-hydroxycoumarin -> UDP + 2-oxo-2H-1-benzopyran-3-yl beta-D-glucopyranoside; UDP-alpha-D-glucose + 3-hydroxyflavone -> UDP + 3-[(beta-D-glucopyranosyl)oxy]flavone; UDP-alpha-D-glucose + 3-methyl-1-(2,4,6-trihydroxyphenyl)butan-1-one -> UDP + 3,5-dihydroxy-2-(3-methylbutanoyl)phenyl beta-D-glucopyranoside + 3,5-dihydroxy-4-(3-methylbutanoyl)phenyl beta-D-glucopyranoside (phlorisobutyrophenone i.e. 2-methyl-1-(2,4,6-trihydroxyphenyl)propan-1-one. The 2-glucoside is the major product. More than 80% of the substrate are converted to the corresponding glucoside); UDP-alpha-D-glucose + 5-hydroxyflavone -> UDP + 5-[(beta-D-glucopyranosyl)oxy]flavone (poor substrate); UDP-alpha-D-glucose + 6-hydroxycoumarin -> UDP + 2-oxo-2H-1-benzopyran-6-yl beta-D-glucopyranoside; UDP-alpha-D-glucose + 7-hydroxycoumarin -> UDP + 2-oxo-2H-1-benzopyran-7-yl beta-D-glucopyranoside; UDP-alpha-D-glucose + 7-hydroxyflavone -> UDP + 7-[(beta-D-glucopyranosyl)oxy]flavone; UDP-alpha-D-glucose + acetylphloroglucinol -> UDP + 2-acetylphloroglucinol 1-O-beta-D-glucoside; UDP-alpha-D-glucose + apigenin -> UDP + ?; UDP-alpha-D-glucose + catechin -> UDP + ?; UDP-alpha-D-glucose + daphnetin -> UDP + ?; UDP-alpha-D-glucose + epicatechin -> UDP + ?; UDP-alpha-D-glucose + esculetin -> UDP + ?; UDP-alpha-D-glucose + fisetin -> UDP + ?; UDP-alpha-D-glucose + galangin -> UDP + ?; UDP-alpha-D-glucose + isorhamnetin -> UDP + ?; UDP-alpha-D-glucose + kaempferol -> UDP + ?; UDP-alpha-D-glucose + morin -> UDP + ?; UDP-alpha-D-glucose + myricetin -> UDP + ?; UDP-alpha-D-glucose + naringenin -> UDP + ?; UDP-alpha-D-glucose + pelargonidin -> UDP + ?; UDP-alpha-D-glucose + phloroglucinol -> UDP + ?; UDP-alpha-D-glucose + pyrogallol -> UDP + ?; UDP-alpha-D-glucose + quercetin -> UDP + ?; UDP-alpha-D-glucose + scopoletin -> UDP + 6-methoxy-2-oxo-2H-1-benzopyran-7-yl beta-D-glucopyranoside; UDP-alpha-D-glucose + taxifolin -> UDP + ?
KM: 0.036 mM for 1-naphthol (pH 7, 30°C, allelic protein UGT71K3b); 0.038 mM for quercetin (pH 7, 30°C, allelic protein UGT71K3a); 0.0425 mM for 1-naphthol (pH 7, 30°C, allelic protein UGT71K3a); 0.065 mM for pelargonidin (pH 7, 30°C, allelic protein UGT71K3a); 0.073 mM for pelargonidin (pH 7, 30°C, allelic protein UGT71K3b); 0.099 mM for quercetin (pH 7, 30°C, allelic protein UGT71K3b); 0.108 mM for kaempferol (pH 7, 30°C, allelic protein UGT71K3b); 0.199 mM for kaempferol (pH 7, 30°C, allelic protein UGT71K3a)
kcat/KM: 0.554 mM-1 s-1 for quercetin (pH 7, 30°C, allelic protein UGT71K3b); 0.615 mM-1 s-1 for kaempferol (pH 7, 30°C, allelic protein UGT71K3b); 0.923 mM-1 s-1 for kaempferol (pH 7, 30°C, allelic protein UGT71K3a); 1.058 mM-1 s-1 for 1-naphthol (pH 7, 30°C, allelic protein UGT71K3a); 1.276 mM-1 s-1 for 1-naphthol (pH 7, 30°C, allelic protein UGT71K3b); 1.38 mM-1 s-1 for pelargonidin (pH 7, 30°C, allelic protein UGT71K3a); 1.476 mM-1 s-1 for pelargonidin (pH 7, 30°C, allelic protein UGT71K3b); 1.638 mM-1 s-1 for quercetin (pH 7, 30°C, allelic protein UGT71K3a); 5.431 mM-1 s-1 for acetylphloroglucinol (pH 7, 30°C, allelic protein UGT71K3a)
Function: malfunction (suppression of UGT71K3 activity in transient RNAi-silenced fruits leads to a loss of pigmentation and a substantial decrease of the levels of various APG glucosides and an anthocyanin); metabolism (the enzyme catalyzes the last step of acylphloroglucinol glucoside biosynthesis)
pH optimum: 7 (allelic protein GT71K3a); 9 (allelic protein GT71K3b)
Temperature optimum: 30 °C
Temperature range: 15-35 °C (15°C: about 50% of maximal activity, 35°C: about 80% of maximal activity, allelic protein GT71K3a); 15-35 °C (15°C: about 50% of maximal activity, 35°C: about 85% of maximal activity, allelic protein GT71K3b)
Cloning: expression in Escherichia coli BL21
Names used: UDP-glucose:APG glucosyltransferase; UGT71K3; UGT71K3a; UGT71K3b

Song, C.; Hong, X.; Zhao, S.; Liu, J.; Schulenburg, K.; Huang, F.C.; Franz-Oberdorf, K.; Schwab, W. Glucosylation of 4-hydroxy-2,5-dimethyl-3(2H)-furanone, the key strawberry flavor compound in strawberry fruit (2016), Plant Physiol., 171, 139-151 .
Organisms: Fragaria x ananassa
Protein: A0A387IZV4
Substrates and products: UDP-alpha-D-glucose + 4-hydroxy-2,5-dimethyl-3(2H)-furanone -> UDP + 2,5-dimethyl-4-oxo-4,5-dihydrofuran-3-yl beta-D-glucopyranoside (the enzyme catalyzes the glucosylation of 4-hydroxy-2,5-dimethyl-3(2H)-furanone, the key strawberry flavor compound in strawberry fruit. UGT71K3b is the more efficient enzyme compared with UGT71K3a for the glucosylation of 4-hydroxy-2,5-dimethyl-3(2H)-furanone); UDP-alpha-D-glucose + 5-ethyl-4-hydroxy-2-methyl-3(2H)-furanone -> UDP + 2-ethyl-5-methyl-4-oxo-4,5-dihydrofuran-3-yl beta-D-glucopyranoside; UDP-alpha-D-glucose + benzoic acid -> ? (UGT71K3a/b exhibits minor catalytic activity toward benzoic acid (6-10% relative activity). Other alcohols are not converted (less than 3%))
KM: 0.213 mM for 5-ethyl-4-hydroxy-2-methyl-3(2H)-furanone (pH 7.0, 30°C, allelic protein UGT71K3b); 0.397 mM for 5-ethyl-4-hydroxy-2-methyl-3(2H)-furanone (pH 7.0, 30°C, allelic protein UGT71K3a); 0.406 mM for 4-hydroxy-2,5-dimethyl-3(2H)-furanone (pH 7.0, 30°C, allelic protein UGT71K3b); 0.9 mM for 4-hydroxy-2,5-dimethyl-3(2H)-furanone (pH 7.0, 30°C, allelic protein UGT71K3a)
kcat/KM: 0.0552 mM-1 s-1 for 4-hydroxy-2,5-dimethyl-3(2H)-furanone (pH 7.0, 30°C, UGT71K3a); 0.146 mM-1 s-1 for 4-hydroxy-2,5-dimethyl-3(2H)-furanone (pH 7.0, 30°C, allelic protein UGT71K3b); 0.184 mM-1 s-1 for 5-ethyl-4-hydroxy-2-methyl-3(2H)-furanone (pH 7.0, 30°C, allelic protein UGT71K3a); 0.387 mM-1 s-1 for 5-ethyl-4-hydroxy-2-methyl-3(2H)-furanone (pH 7.0, 30°C, allelic protein UGT71K3b)
Variants: V383A (mutant of UGT71K3b, mutation leads to enhanced 4-hydroxy-2,5-dimethyl-3(2H)-furanone glucosylation activity compared to the wild-type enzyme, 2fold increase in 5-ethyl-4-hydroxy-2-methyl-3(2H)-furanone glycosylation activity relative to the wild-type enzyme)
pH optimum: 7 (assay at)
Temperature optimum: 30 °C (assay at)
Cloning: heterologously expression as GST-Tag-fusion proteins in Escherichia coli
Application: nutrition (improvement of strawberry flavor, down-regulation of UGT71K3 transcript expression in strawberry receptacles led to a significant reduction in the level of 4-hydroxy-2,5-dimethyl-3(2H)-furanone-glucoside and a smaller decline in 4-hydroxy-2,5-dimethyl-3(2H)-furanone-glucoside-malonate compared with the level in control fruits)
Names used: UDP-Glc:HDMF glucosyltransferase; UGT71K3a; UGT71K3b